Reaction: 1-octadecanoyl,2-(9Z)-octadecenoyl-sn-glycerol 3-phosphate (MNXM145678) + ethanolamine (MNXM218) = Phosphatidylethanolamine (18:0/18:1(9Z)) (MNXM146442) + H2O (WATER)
Not balanced or not checked.

The same reaction in each source database:
- BiGG: Ethanolamine + H+ + 1-octadecanoyl,2-(9Z)-octadecenoyl-sn-glycerol 3-phosphate = H2O H2O + Phosphatidylethanolamine (18:0/18:1(9Z))
- ModelSEED: H2O + phosphatidylethanolamine (18:0/18:1(9Z)) = H+ + Aminoethanol + 1-octadecanoyl,2-(9Z)-octadecenoyl-sn-glycerol 3-phosphate

Names: Phospholipase D (18:0/18:1(9Z)); phospholipase D (18:0/18:1(9Z)); R_PLPSD1801819Z

Source identifiers: BiGG PLPSD1801819Z, ModelSEED rxn35196
MetaNetX MNXR103025
